Genomic organization of TGEV and host innate immune responses
Mechanism by which porcine transmissible gastroenteritis virus disrupts host innate immunity. Zian Wang, et al. Front Immunol. 2025;16(NA). PMC12507764, F1

Genomic organization of TGEV and host innate immune responses. TGEV is an enveloped, positive-sense single-stranded RNA virus whose genome is organized as 5′UTR–ORF1a–ORF1b–S–ORF3a/3b–E–M–N–ORF7–3′UTR. It encodes four structural proteins,namely the spike (S), envelope (E), membrane (M), and nucleocapsid (N)—as well as several accessory proteins. In piglets less than 10 days of age, infection typically causes severe diarrhea and is often fatal, with mortality rates reaching 80–100%. The figure also illustrates the recognition of viral RNA by host pattern recognition receptors (TLRs, RLRs, and NLRs), along with the activation of downstream interferon signaling pathways. These pathways induce antiviral gene expression and contribute to host defense

Candidate Homo sapiens genes, from OCR of the figure and alias matching: MAVS, TBK1, IRF3, IRF7
